MAD2L1 (Homo sapiens): relations recorded in PhosphoSitePlus

MAD2L1 has its phosphorylation controlled by CHEK1 [PMID 21041666, 22067460, 23186163, 23454898, 23749302].